Endoplasmic reticulum;Nucleoli fibrillar center
Organism: Homo sapiens
Source: HPA subcellular, main location

Members (7):
1. ECM2, RSAD2, SYT8, TMEM212, TRIM61, ZNF33A, ZNF33B